A biochemical reaction

Equation
Prostaglandin H2 <=> Thromboxane A2

Compounds
  Prostaglandin H2 (C00427, C20H32O5)
  Thromboxane A2 (C02198, C20H32O5)

Substrate-product pairs
  Prostaglandin H2 / Thromboxane A2 (RC00674)

Pathways
  Arachidonic acid metabolism (map00590)
  Metabolic pathways (map01100)

Name of this reaction: (5Z,13E)-(15S)-9alpha,11alpha-epidioxy-15-hydroxyprosta-5,13-thromboxane-A2-isomerase
KEGG reaction R02268

Enzymes
  thromboxane-A synthase (EC 5.3.99.5)

Orthologs
  thromboxane-A synthase (TBXAS1, CYP5A, K01832): human TBXAS1

Cross-references
  RHEA: 17140
